MNXR162371: Provitamin D3 synthase

Reaction: Cholesterol + NAD(+) = 7-Dehydrocholesterol + NADH
Not balanced or not checked.
Compounds:
- Cholesterol (MNXM1092707; biggM:choles)
- NAD(+) (MNXM8; chebi:57540), C21H26N7O14P2, charge -1, SMILES NC(=O)C1=CC=C[N+]([C@@H]2O[C@H](COP(=O)([O-])OP(=O)([O-])OC[C@H]3O[C@@H](N4C=NC5=C4N=CN=C5N)[C@H](O)[C@@H]3O)[C@@H](O)[C@H]2O)=C1
- 7-Dehydrocholesterol (MNXM1094050; biggM:provitd3)
- NADH (MNXM10; chebi:57945), C21H27N7O14P2, charge -2, SMILES NC(=O)C1=CN([C@@H]2O[C@H](COP(=O)([O-])OP(=O)([O-])OC[C@H]3O[C@@H](N4C=NC5=C4N=CN=C5N)[C@H](O)[C@@H]3O)[C@@H](O)[C@H]2O)C=CC1

The same reaction in each source database:
- BiGG PROVITS (Provitamin D3 synthase): H+ + Nicotinamide adenine dinucleotide - reduced + 7-Dehydrocholesterol; Provitamin D3 = Nicotinamide adenine dinucleotide + Cholesterol
